MNXR172361: meprin A

Reaction: 2 Peptide = Azocasein + H2O
Not balanced or not checked.
EC numbers: 3.4.24.18 (meprin A)

The same reaction in each source database:
- SABIO-RK 14503: H2O + Azocasein = 2 Peptide
